Organism: Homo sapiens

Receptors in cell-cell communication lists:
1. IL1RAPL2 (X-linked interleukin-1 receptor accessory protein-like 2): listed by Cellinker (via LIANA), LIANA consensus, NicheNet v2
2. IL1RAPL1 (Interleukin-1 receptor accessory protein-like 1): listed by Cellinker (via LIANA), NicheNet v2

Ligand: APOO
Protein name: MICOS complex subunit MIC26